1-(cyclohexylmethyl)-1H-indole-3-carboxylic acid 8-quinolinyl ester
Homo sapiens, Comparative Toxicogenomics Database, MeSH C000620620

Interactions in context:
- 1-(cyclohexylmethyl)-1H-indole-3-carboxylic acid 8-quinolinyl ester inhibits the reaction [3-(2-hydroxy-4-(1,1-dimethylheptyl)phenyl)-4-(3-hydroxypropyl)cyclohexanol binds to and results in increased activity of CNR1 protein] (PMID 27429655)
- 1-(cyclohexylmethyl)-1H-indole-3-carboxylic acid 8-quinolinyl ester inhibits the reaction [[3-(2-hydroxy-4-(1,1-dimethylheptyl)phenyl)-4-(3-hydroxypropyl)cyclohexanol binds to and results in increased activity of CNR1 protein] inhibits the reaction [Colforsin results in increased chemical synthesis of Cyclic AMP]] (PMID 27429655)
- 1-(cyclohexylmethyl)-1H-indole-3-carboxylic acid 8-quinolinyl ester inhibits the reaction [3-(2-hydroxy-4-(1,1-dimethylheptyl)phenyl)-4-(3-hydroxypropyl)cyclohexanol binds to and results in increased activity of CNR2 protein] (PMID 27429655)
- 1-(cyclohexylmethyl)-1H-indole-3-carboxylic acid 8-quinolinyl ester inhibits the reaction [[3-(2-hydroxy-4-(1,1-dimethylheptyl)phenyl)-4-(3-hydroxypropyl)cyclohexanol binds to and results in increased activity of CNR2 protein] inhibits the reaction [Colforsin results in increased chemical synthesis of Cyclic AMP]] (PMID 27429655)

Effects on cell and tissue processes:
- 1-(cyclohexylmethyl)-1H-indole-3-carboxylic acid 8-quinolinyl ester results in increased micronucleus organization, in Spleen, Cell Line (PMID 32050487)
